Exemplary metabolic pathways transcriptionally affected by oleuropein in Lactobacillus plantarum WCFS1
Oleuropein Transcriptionally Primes Lactobacillus plantarum to Interact With Plant Hosts. Laura Santamaría, et al. Front Microbiol. 2019;10:2177. PMC6759512, F3

Schematic representation of exemplary metabolic pathways transcriptionally affected by oleuropein in Lactobacillus plantarum WCFS1. (A) Schematic diagram of the pathway for glycolytic production of acetyl-P and post-translational modifications in which this metabolite is involved. (B) Schematic diagram of the pathway for the production of the glycerolipid precursor, sn-glycerol-3-P. PDHc, pyruvate dehydrogenase complex; PFL, pyruvate formate lyase; AccABCD, acetyl-CoA carboxylase; LDH-D, D-lactate dehydrogenase; POX, pyruvate oxidase; ACK, acetate kinase; PTA, phospho-transacetylase. Ac-protein, acetylated protein. DHA, dihydroxyacetone; DHAP, dihydroxyacetone-phosphate. Upward red arrows indicate up-regulated genes; downward blue arrows indicate down-regulated genes.
